MNXR135452: exo-alpha-sialidase

Reaction: N-acetylneuraminate = H2O
Not balanced or not checked.
Compounds:
- N-acetylneuraminate (MNXM1106046; chebi:35418), C11H18NO9, charge -1, SMILES CC(=O)N[C@H]1[C@H]([C@H](O)[C@H](O)CO)OC(O)(C(=O)[O-])C[C@@H]1O
- H2O (WATER; mnx:WATER), H2O, charge 0, SMILES [H]O[H]
EC numbers: 3.2.1.18 (exo-alpha-sialidase)

The same reaction in each source database:
- ModelSEED rxn07009: Neu5Ac = H2O
